Variant: CACNA1H mutation
KEGG variant 8912v1, Homo sapiens
Type: Gain of function
Gene: CACNA1H  voltage-dependent T-type calcium channel subunit alpha-1H isoform a

## Variations
* mutations; OmimVar: 607904

## Networks
* Renin-angiotensin-aldosterone signaling (nt06316)
* Calcium signaling (nt06528)

## Diseases
* Idiopathic generalized epilepsies (H00808)
* Primary aldosteronism (H01603)

## References
* Dutta RK et al. Genetics of primary hyperaldosteronism. Endocr Relat Cancer 23:R437-54 (2016) doi:10.1530/ERC-16-0055
* Scholl UI et al. Recurrent gain of function mutation in calcium channel CACNA1H causes early-onset hypertension with primary aldosteronism. Elife 4:e06315 (2015) doi:10.7554/eLife.06315
* Kessi M et al. Calcium channelopathies and intellectual disability: a systematic review. Orphanet J Rare Dis 16:219 (2021) doi:10.1186/s13023-021-01850-0
